Organism: Homo sapiens
Source: miRTarBase
Content: experimentally tested microRNA to target interactions; genes are those of the organism named

Weak evidence from HITS-CLIP, PMID 19536157 (1):
KIT

Weak evidence from HITS-CLIP, PMID 23313552 (6):
- DHFR2 (dihydrofolate reductase 2)
- CIAO1 (cytosolic iron-sulfur assembly component 1)
- WNK1 (WNK lysine deficient protein kinase 1)
- EPDR1 (ependymin related 1)
- SOX12 (SRY-box transcription factor 12)
- NUDT16 (nudix hydrolase 16)

Weak evidence from HITS-CLIP, PMID 23824327 (7):
- BARHL2 (BarH like homeobox 2)
- CNGA4 (cyclic nucleotide gated channel subunit alpha 4)
- LYRM2 (LYR motif containing 2)
- PIK3C2B (phosphatidylinositol-4-phosphate 3-kinase catalytic subunit type 2 beta)
- PTPRE (protein tyrosine phosphatase receptor type E)
- RPL27A (ribosomal protein L27a)
- SMARCE1 (SWI/SNF related BAF chromatin remodeling complex subunit E1)

Weak evidence from HITS-CLIP, PMID 27418678 (1):
SEMA6D

Weak evidence from PAR-CLIP, PMID 20371350 (11):
- CMTM6 (CKLF like MARVEL transmembrane domain containing 6)
- SHLD2 (shieldin complex subunit 2)
- GRPEL2 (GrpE like 2, mitochondrial)
- RPS16 (ribosomal protein S16)
- NUS1 (NUS1 dehydrodolichyl diphosphate synthase subunit)
- MAT2A (methionine adenosyltransferase 2A)
- SPRING1 (SREBF pathway regulator in golgi 1)
- RUNX3 (RUNX family transcription factor 3)
- GPBP1L1 (GC-rich promoter binding protein 1 like 1)
- LARP1 (La ribonucleoprotein 1, translational regulator)
- HNRNPAB (heterogeneous nuclear ribonucleoprotein A/B)

Weak evidence from PAR-CLIP, PMID 21572407 (2):
NRAS, BAG4

Weak evidence from PAR-CLIP, PMID 22012620 (4):
C3orf52, CRIM1, MAP3K9, PDZD8

Weak evidence from PAR-CLIP, PMID 22100165 (3):
- ADAMTS5 (ADAM metallopeptidase with thrombospondin type 1 motif 5)
- GLO1 (glyoxalase I)
- SRSF7 (serine and arginine rich splicing factor 7)

Weak evidence from PAR-CLIP, PMID 22291592 (1):
SLC39A9

Weak evidence from PAR-CLIP, PMID 23446348 (10):
PLAG1, TPD52, LONRF2, BIRC5, PHF19, ZBTB6, NR2C2, PAFAH1B2, WBP2, SLC24A2

Weak evidence from PAR-CLIP, PMID 23592263 (7):
B4GALT1, CALU, CENPN, IFRD1, KRT10, PDZD11, ZNF148

Weak evidence from PAR-CLIP, PMID 26701625 (1):
KLHDC10

Weak evidence from PAR-CLIP, PMID 27292025 (2):
- ME2 (malic enzyme 2)
- MTRNR2L1 (MT-RNR2 like 1 (pseudogene))

microRNA: hsa-miR-4490
